Endogenous sterols

Organism: Homo sapiens
Source: Reactome R-HSA-211976; GO: sterol metabolic process (GO:0016125)

A number of CYPs take part in cholesterol biosynthesis and elimination, thus playing an important role in maintaining cholesterol homeostasis. Under normal physiological conditions, cholesterol intake (diet or synthesized de novo from acetyl CoA) equals cholesterol elimination (degraded to bile salts, secreted in bile and used in steroid hormone synthesis). These processes are under tight regulatory control and any disruption leads to increased cholesterol levels resulting in cardiovacular disease. The CYPs involved in cholesterol homeostasis could serve as potential targets for cholesterol-lowering drugs (Lewis 2004, Guengerich 2006, Pikuleva 2006).
References, PMID: 16584116, 16872679, 15102545

Part of: Cytochrome P450 - arranged by substrate type
Contains the pathways:
- Sterols are 12-hydroxylated by CYP8B1

Steps, following the curated links (steps without a link are placed after those that make their inputs):

Step 1. CYP21A2 21-hydroxylates PROG
Equation: NADPH + P4 + O2 + H+ => H2O + 11DCORST + NADP+
Takes place in: cytosol
Catalyst: CYP21A2 [endoplasmic reticulum membrane], progesterone 21-hydroxylase activity
Progesterone, NAPDH + H+, and O2 react to form 11-deoxycorticosterone, NADP+ and H2O. This reaction is catalyzed by CYP21A2 associated with the endoplasmic reticulum membrane.
Where:
  P4 = progesterone
  11DCORST = 11-deoxycorticosterone
References, PMID: 3487786, 3038528
Follows, from another pathway: Pregn-5-ene-3,20-dione isomerizes to progesterone (in Mineralocorticoid biosynthesis)
Leads on, in another pathway, to: 11DCORST translocates from cytosol to mitochondrial matrix (in Mineralocorticoid biosynthesis)

Step 2. CYP11B2 oxidises 11DCORST to CORST
Equation: 2 NADPH + O2 + 11DCORST + 2 H+ => H2O + 2 NADP+ + CORST
Takes place in: mitochondrial matrix
Catalyst: CYP11B2 [mitochondrial inner membrane], steroid 11-beta-monooxygenase activity (EC 1.14.15.4)
Cytochrome P450 11B2, mitochondrial (CYP11B2 aka aldosterone hydroxylase) is an enzyme necessary for aldosterone biosynthesis via corticosterone (CORST) and 18-hydroxycorticosterone (18HCORST). The 11-beta oxidation of 11-deoxycorticosterone (11DCORST) leads to corticosterone (CORST) and 18-hydroxylation of this leads to 18-hydroxycorticosterone (18HCORST). 18-oxidation of 18HCORST yields aldosterone.
Where:
  CORST = corticosterone
References, PMID: 1741400, 2592361
Follows, from another pathway: 11DCORST translocates from cytosol to mitochondrial matrix (in Mineralocorticoid biosynthesis)
Next: step 3

Step 3. CYP11B2 18-hydroxylates CORST to 18HCORST
Equation: 2 NADPH + O2 + 2 H+ + CORST => 18HCORST + 2 NADP+ + H2O
Takes place in: mitochondrial matrix
Catalyst: CYP11B2 [mitochondrial inner membrane], steroid hydroxylase activity
Corticosterone, NADPH + H+, and O2 react to form 18-hydroxycorticosterone, NADP+, and H2O. This reaction is catalyzed by CYP11B2 associated with the inner mitochondrial membrane.
Where:
  18HCORST = 18-hydroxycorticosterone
References, PMID: 2592361, 2256920
Next: step 4

Step 4. CYP11B2 oxidises 18HCORST to ALDO
Equation: 2 NADPH + 18HCORST + O2 + 2 H+ => 2 NADP+ + 2 H2O + ALDO
Takes place in: mitochondrial matrix
Catalyst: CYP11B2 [mitochondrial inner membrane], steroid hydroxylase activity
18-Hydroxycorticosterone and NADPH + H+ react to form aldosterone, NADP+, and H2O. This reaction is catalyzed by CYP11B2 associated with the inner mitochondrial membrane.
Where:
  ALDO = aldosterone
References, PMID: 2592361, 2256920

Step 5. CYP46A1 24-hydroxylates CHOL
Equation: NADPH [cytosol] + O2 [cytosol] + H+ [cytosol] + CHOL [endoplasmic reticulum membrane] => 24OH-CHOL [endoplasmic reticulum membrane] + H2O [cytosol] + NADP+ [cytosol]
Catalyst: CYP46A1 [endoplasmic reticulum membrane], cholesterol 24-hydroxylase activity (EC 1.14.14.25)
Cholesterol 24-hydroxylase (CYP46A1), an enzyme associated with the ER membrane, catalyses the 24-hydroxylation of cholesterol (CHOL) to 24-hydroxycholesterol (24OH-CHOL). In the body, this enzyme is expressed predominantly in the brain and is thought to play a major role in cholesterol turnover there (Lund et al. 1999, Mast et al. 2003).
Where:
  CHOL = cholesterol
  24OH-CHOL = (24S)-24-hydroxycholesterol
References, PMID: 14640697, 11969205, 10377398
Leads on, in another pathway, to: Efflux of 24-hydroxycholesterol (in Synthesis of bile acids and bile salts via 24-hydroxycholesterol)

Step 6. CYP39A1 7-hydroxylates 24OH-CHOL
Equation: NADPH [cytosol] + O2 [cytosol] + 24OH-CHOL [endoplasmic reticulum membrane] + H+ [cytosol] => CHOL7a,24(S)DIOL [endoplasmic reticulum membrane] + H2O [cytosol] + NADP+ [cytosol]
Catalyst: CYP39A1 [endoplasmic reticulum membrane], oxysterol 7-alpha-hydroxylase activity
24-hydroxycholesterol 7-alpha-hydroxylase (CYP39A1), located on the ER membrane, 7-alpha-hydroxylates 24-hydroxycholesterol (24OH-CHOL) to cholest-5-ene-3beta,7alpha,24-triol (CHOL7a,24(S)DIOL). In the body, expression of CYP39A1 is restricted to the liver and is involved in bile acid metabolism (Li-Hawkins et al. 2000).
Where:
  CHOL7a,24(S)DIOL = (24S)-7alpha,24-dihydroxycholesterol
References, PMID: 10748047
Follows, from another pathway: Influx of 24-hydroxycholesterol (in Synthesis of bile acids and bile salts via 24-hydroxycholesterol)
Leads on, in another pathway, to: Cholest-5-ene-3beta,7alpha,24(S)-triol + NAD+ => 4-cholesten-7alpha,24(S)-diol-3-one + NADH + H+ (in Synthesis of bile acids and bile salts via 24-hydroxycholesterol)

Step 7. CYP51A1 demethylates LAN
Equation: 3 NADPH [cytosol] + LAN [endoplasmic reticulum membrane] + 3 O2 [cytosol] + 3 H+ [cytosol] => HCOOH [cytosol] + 4,4DMCHtOL [endoplasmic reticulum membrane] + 4 H2O [cytosol] + 3 NADP+ [cytosol]
Catalyst: CYP51A1 [endoplasmic reticulum membrane], oxidoreductase activity, acting on paired donors, with incorporation or reduction of molecular oxygen, reduced flavin or flavoprotein as one donor, and incorporation of one atom of oxygen (EC 1.14.14.1)
Lanosterol 14-alpha demethylase (CYP51A1) catalyses oxidative C14-demethylation of lanosterol (LAN) to 4,4-dimethylcholesta-8(9),14,24-trien-3beta-ol (4,4DMCHOLtrienol). Although the reaction is annotated here as a single concerted event, studies with purified rat enzyme indicate that the methyl group is converted successively to an alcohol and an aldehyde before being released as formate (Stromstedt et al. 1996, Strushkevich et al. 2010).
Where:
  LAN = lanosterol
  HCOOH = formate
  4,4DMCHtOL = 4,4-dimethyl-5alpha-cholesta-8,14,24-trien-3beta-ol
References, PMID: 8619637, 3771545, 20149798, 11969204, 2007571
Follows, from another pathway: (S)-2,3-epoxysqualene => lanosterol (in Lanosterol biosynthesis)
Leads on, in another pathway, to: 4,4-dimethylcholesta-8(9),14,24-trien-3beta-ol is reduced to 4,4-dimethylcholesta-8(9),24-dien-3beta-ol [LBR] (in Cholesterol biosynthesis via desmosterol (Bloch pathway)); 4,4-dimethylcholesta-8(9),14,24-trien-3beta-ol is reduced to 4,4-dimethylcholesta-8(9),24-dien-3beta-ol [TM7SF2] (in Cholesterol biosynthesis via desmosterol (Bloch pathway)); 4,4-dimethylcholesta-8(9),24-dien-3beta-ol is oxidized to 4-methyl,4-carboxycholesta-8(9),24-dien-3beta-ol (in Cholesterol biosynthesis via desmosterol (Bloch pathway))

Step 8. CYP7A1 7-hydroxylates CHOL
Equation: NADPH [cytosol] + O2 [cytosol] + H+ [cytosol] + CHOL [endoplasmic reticulum membrane] => 7alpha-hydroxycholesterol [endoplasmic reticulum membrane] + H2O [cytosol] + NADP+ [cytosol]
Catalyst: Cytochrome P450 (CYP7A1 based) [endoplasmic reticulum membrane], cholesterol 7-alpha-monooxygenase activity (EC 1.14.14.23)
Inhibited by: NCOA1,2:RXRA:NR1H4:DCA,CDCA,LCHA [nucleoplasm]
Cholesterol, NADPH + H+, and O2 form 7alpha-cholesterol (5-cholesten-3beta, 7alpha-diol), NADP+,and H2O, in a reaction catalysed by CYP7A1 (cholesterol 7alpha-hydroylase) in the endoplasmic reticulum membrane. In the body, this enzyme is expressed only in liver, and its expression is tightly regulated at the level of transcription to determine the overall rate of bile acid and bile salt production (Noshiro et al. 1990).
Where:
  Cytochrome P450 (CYP7A1 based) = any of CYP7A1, CYP7B1
  NCOA1,2:RXRA:NR1H4:DCA,CDCA,LCHA = complex of NR1H4:DCA,CDCA,LCHA, NCOA1, RXRA, NCOA2
  NR1H4:DCA,CDCA,LCHA = complex of NR1H4, DCA,CDCA,LCHA
  DCA,CDCA,LCHA = any of DCA, CDCA, LCHA
  DCA = deoxycholate
  CDCA = chenodeoxycholate
  LCHA = lithocholate
References, PMID: 12543708, 12093894, 2384150
Follows, from another pathway: FXR binds bile acids (in Recycling of bile acids and salts)
Leads on, in another pathway, to: 7alpha-hydroxycholesterol is oxidized and isomerized to 4-cholesten-7alpha-ol-3-one (in Synthesis of bile acids and bile salts via 7alpha-hydroxycholesterol)

Step 9. CYP27A1 27-hydroxylates CHOL
Equation: CHOL + NADPH + O2 + H+ => H2O + NADP+ + 27OH-CHOL
Takes place in: mitochondrial matrix
Catalyst: CYP27A1, steroid hydroxylase activity
Cholesterol CHOL), NADPH + H+, and O2 react to form 27-hydroxycholesterol (27OH-CHOL), H2O, and NADP+, in the mitochondrial matrix, catalysed by CYP27A1. 27OH-CHOL is the most abundant oxysterol in human plasma. Its formation is thought to play a central role in the mobilization of CHOL from non-hepatic tissues (Cali et al. 1991).
Where:
  27OH-CHOL = 26-hydroxycholesterol
References, PMID: 1708392, 10428977
Leads on, in another pathway, to: Efflux of 27-hydroxycholesterol (in Synthesis of bile acids and bile salts via 27-hydroxycholesterol)

Step 10. CYP11B1 oxidises 11DCORT
Equation: 11DCORT + 2 NADPH + O2 + 2 H+ => CORT + 2 NADP+ + H2O
Takes place in: mitochondrial matrix
Catalyst: Cytochrome P450 (CYP11B1 based) [mitochondrial inner membrane], steroid 11-beta-monooxygenase activity (EC 1.14.15.4)
Activators (+): POMC(138-176) [cytosol]
Cytochrome P450 11B1, mitochondrial (CYP11B1) usually hydroxylates 11-deoxycortisol (11DCORT) to form cortisol (CORT). CYP11B1 is associated with the inner mitochondrial membrane. Corticotropin (Adrenocorticotropic hormone, ACTH) acts through the ACTH receptor, melanocortin receptor type 2 (MC2R) to stimulate steroidogenesis, increasing the production of androgens (McKenna et al, 1997).
Where:
  11DCORT = 11-deoxycortisol
  CORT = cortisol
  Cytochrome P450 (CYP11B1 based) = any of CYP11B1, CYP11B2
References, PMID: 1741400, 2592361, 9536209
Follows, from another pathway: 11-deoxycortisol translocates to the mitochondrion (in Glucocorticoid biosynthesis)
Leads on, in another pathway, to: Cortisol translocates from the mitochondrial matrix to the cytosol (in Glucocorticoid biosynthesis)

Step 11. CYP7B1 7-hydroxylates 25OH-CHOL
Equation: NADPH + O2 + 25OH-CHOL + H+ => H2O + CHOL3b,7a,25TRIOL + NADP+
Takes place in: cytosol
Catalyst: Cytochrome P450 (CYP7B1 based) [endoplasmic reticulum membrane], oxysterol 7-alpha-hydroxylase activity
Inhibited by: NCOA1,2:RXRA:NR1H4:DCA,CDCA,LCHA [nucleoplasm]
25-hydroxycholesterol (25OH-CHOL) is 7alpha-hydroxylated to cholest-5-ene-3beta,7alpha,25-triol (CHOL3b,7a,25TRIOL) by CYP7B1 (cytochrome P450 7B1) (Wu et al. 1999).
Where:
  25OH-CHOL = 25-hydroxycholesterol
  CHOL3b,7a,25TRIOL = 7alpha,25-dihydroxycholesterol
  Cytochrome P450 (CYP7B1 based) = any of CYP7B1, CYP7A1
References, PMID: 10588945
Follows, from another pathway: FXR binds bile acids (in Recycling of bile acids and salts)

Step 12. CYP4V2 omega-hydroxylates DHA to HDoHE
Equation: NADPH [cytosol] + O2 [cytosol] + DHA [endoplasmic reticulum membrane] + H+ [cytosol] => HDoHE [endoplasmic reticulum membrane] + H2O [cytosol] + NADP+ [cytosol]
Catalyst: CYP4V2 [endoplasmic reticulum membrane], oxidoreductase activity, acting on paired donors, with incorporation or reduction of molecular oxygen, NAD(P)H as one donor, and incorporation of one atom of oxygen (EC 1.14.13)
The main physiological function of normal retinal photoreceptor epithelial (RPE) cells is to import polyunsaturated fatty acids (PUFAs) from the bloodstream and to recycle them to maintain lipid homeostasis in photoreceptors. CYP4 enzymes are microsomal fatty acid omega-hydroxylases that function to degrade cellular lipids. CYP4V2 is present in epithelial cells of the retina and cornea, localised to the endoplasmic reticulum membrane and can hydroxylate PUFAs to their respective omega-hydroxylated products. Docosahexaenoic acid (DHA), which is found at high concentrations in the eye, is a C22 PUFA which is hydroxylated to omega-hydroxy-DHA (Nakano et al. 2009, 2012). Defects in CYP4V2 can cause Bietti crystalline corneoretinal dystrophy (BCD; MIM:210370), an ocular disease characterised by retinal degeneration and marginal corneal dystrophy resulting in progressive night blindness and constriction of the visual field. A typical feature is multiple glistening intraretinal crystals scattered over the fundus (Li et al. 2004, Nakano et al. 2012).
Where:
  DHA = (4Z,7Z,10Z,13Z,16Z,19Z)-docosahexaenoate
  HDoHE = (4Z,7Z,10Z,13Z,16Z,19Z)-22-hydroxydocosahexaenoate
References, PMID: 15042513, 22772592, 19661213

Step 13. CYP1B1 4-hydroxylates EST17b
Equation: EST17b + NADPH + O2 + H+ => 4OH-EST17b + H2O + NADP+
Takes place in: cytosol
Catalyst: CYP1B1 [endoplasmic reticulum membrane], oxidoreductase activity, acting on paired donors, with incorporation or reduction of molecular oxygen, NAD(P)H as one donor, and incorporation of one atom of oxygen (EC 1.14.13)
Activators (+): AHR:TCDD:ARNT [nucleoplasm]
Inhibited by: AHRR:ARNT [nucleoplasm]
Cytochrome P450 1B1 (CYP1B1) can oxidise a variety of structurally unrelated compounds, including steroids, fatty acids, and xenobiotics as well as activating a range of procarcinogens. A specific substrate is the female sex hormone estradiol-17beta (EST17b) which is 4-hydroxylated to 4-hydroxyestradiol-17beta 4OH-EST17b) (Badawi et al. 2001).
Where:
  EST17b = 17beta-estradiol
  4OH-EST17b = 4-hydroxy-17beta-estradiol
  AHRR:ARNT = complex of AHRR, ARNT, ARNT2
  ARNT, ARNT2 = any of ARNT, ARNT2
  AHR:TCDD:ARNT = complex of AHR:TCDD, ARNT, ARNT2
  AHR:TCDD = complex of TCDD, AHR
  TCDD = 2,3,7,8-tetrachlorodibenzodioxine
References, PMID: 11555828

Step 14. CYP11A1 cleaves 20a,22b-DHCHOL
Equation: 20a,22b-DHCHOL [mitochondrial inner membrane] + 2 NADPH [mitochondrial matrix] + O2 [mitochondrial matrix] + 2 CYP11A1:FDXR:FDX1,FDX1L (red.) [mitochondrial matrix] + 2 H+ [mitochondrial matrix] => PREG [mitochondrial matrix] + ISCAL [mitochondrial matrix] + 2 H2O [mitochondrial matrix] + 2 NADP+ [mitochondrial matrix] + 2 CYP11A1:FDXR:FDX1,FDX1L (ox.) [mitochondrial matrix]
Catalyst: CYP11A1:FDXR:FDX1,FDX1L (red.) [mitochondrial matrix], cholesterol monooxygenase (side-chain-cleaving) activity (active unit: CYP11A1) (EC 1.14.15.6)
20alpha,22beta-hydroxycholesterol (20a,22b-DHCHOL), NADPH + H+, and O2 react to form pregnenolone (PREG), isocaproaldehyde (ISCAL), NADP+ and H2O. This cleavage reaction is catalysed by CYP11A (P450scc) associated with the inner mitochondrial membrane (Strushkevich et al. 2011). PREG is substantially more hydrophilic than cholesterol (CHOL) and hydroxycholesterol (HCHOL) and is released into the mitochondrial matrix.
Where:
  20a,22b-DHCHOL = (20R,22R)-20,22-dihydroxycholesterol
  CYP11A1:FDXR:FDX1,FDX1L (red.) = complex of CYP11A1, FDXR, Reduced Ferredoxin
  Reduced Ferredoxin = any of FDX1 (red.), FDX2 (reduced)
  FDX1 (red.) = complex of FDX1, (2Fe-2S)(1+)
  (2Fe-2S)(1+) = di-mu-sulfido-diiron(1+)
  FDX2 (reduced) = complex of (2Fe-2S)(1+), FDX2
  PREG = pregnenolone
  ISCAL = 4-methylpentanal
  CYP11A1:FDXR:FDX1,FDX1L (ox.) = complex of CYP11A1, FDXR, Oxidized Ferredoxin
  Oxidized Ferredoxin = any of FDX1 (ox.), FDX2 (oxidized)
  FDX1 (ox.) = complex of (2Fe-2S)2+, FDX1
  (2Fe-2S)2+ = di-mu-sulfido-diiron(2+)
  FDX2 (oxidized) = complex of (2Fe-2S)2+, FDX2
References, PMID: 3024157, 9578606, 21636783
Follows, from another pathway: Oxidation of 22beta-hydroxycholesterol to 20alpha,22beta-hydroxycholesterol (in Pregnenolone biosynthesis)
Leads on, in another pathway, to: Translocation of isocaproaldehyde from the mitochondrial matrix to the cytosol (in Pregnenolone biosynthesis); Pregnenolone translocates from the mitochondrial matrix to the cytosol (in Pregnenolone biosynthesis)

Step 15. CYP19A1 hydroxylates ANDST to E1
Equation: 3 NADPH + 3 O2 + ANDST + 4 H+ => HCOOH + E1 + 4 H2O + 4 H+ + 3 NADP+
Takes place in: cytosol
Catalyst: CYP19A1 [endoplasmic reticulum membrane], steroid hydroxylase activity
The conversion of androstenedione (ANDST) to estrone (E1) is catalysed by aromatase (CYP19A1) associated with the endoplasmic reticulum membrane (Toda et al. 1990, Simpson et al. 1994).
Where:
  ANDST = androst-4-ene-3,17-dione
  E1 = estrone
References, PMID: 8076586, 2171939
Follows, from another pathway: DHA isomerizes to 4-Androstene3,17-dione (in Androgen biosynthesis); CYP17A1 cleaves 17aHPROG to ANDST (in Androgen biosynthesis)
Leads on, in another pathway, to: HSD17B1 hydrogenates E1 to EST17b (in Estrogen biosynthesis)

Genes (sub-pathways included) (26): AHR, AHRR, ARNT, ARNT2, CYP11A1, CYP11B1, CYP11B2, CYP19A1, CYP1B1, CYP21A2, CYP27A1, CYP39A1, CYP46A1, CYP4V2, CYP51A1, CYP7A1, CYP7B1, CYP8B1, FDX1, FDX2, FDXR, NCOA1, NCOA2, NR1H4, POMC, RXRA